Nitric oxide synthase-dystrophin complex, skeletal muscle
Mus musculus, CORUM

The authors describe that aberrant regulation of nNOS may contribute to preferential degeneration of fast-twitch muscle fibers in DMD.

Functions: nitric oxide mediated signal transduction; muscle contraction; plasma membrane
Disease: DMD is involved in muscular dystrophy (Duchenne muscular dystrophy).
Cell line: striated muscle
Purification: affinity chromatography technologies; pull down; coimmunoprecipitation
Reference: PMID 7545544

Subunits (2):
- Dmd (dystrophin, muscular dystrophy): Dystrophin
- Nos1 (nitric oxide synthase 1, neuronal): Nitric oxide synthase, brain
